Signaling pathways in cancer stem cell dormancy
Regulating the dormancy of cancer stem cells: a novel approach to preventing cancer relapse. Qian Wang, et al. Cell Death Dis. 2026 Dec;17(1). PMC13186972, F6

In triple-negative breast cancer, the NOTCH4 signaling pathway maintains the dormancy of breast cancer stem cells with mesenchymal characteristics state by upregulating two key genes, SLUG and GAS1. In colon cancer, chemotherapy-induced activation of the FAK–YAP pathway promotes the degradation of COL17A1 and the reactivation of LGR5 + p27+ dormant cancer stem cells. miR-126 maintains the dormant phenotype and increases the chemotherapy resistance of human acute myeloid leukemia stem cells via the PI3K/AKT/mTOR pathway. The Rictor protein, a component of the mTORC2 complex, may play a role in maintaining the dormancy of leukemia stem cells through the FoxO3a signaling pathway. In medulloblastoma, OLIG2 drives SOX2+ cancer stem cells to switch from quiescence to active proliferation, and OLIG2 inhibition induces tumor regression. The SETD4 protein catalyzes the histone modification H4K20me3 at the epigenetic level, which promotes heterochromatin formation and regulates the dormant state of breast cancer stem cells. The transcription factor Foxm1 plays a crucial role in Wnt signaling activation by stabilizing β-catenin and maintains the quiescence of leukemia stem cells and enhances their self-renewal capacity

Automatic matches of the figure's words to Homo sapiens gene names (unchecked): NOTCH4, RICTOR, MTOR, OLIG2, SOX2, SETD4, CTNNB1, MYC, WNT1, IGF1, SMAD4
